Organism: Citrobacter koseri (strain ATCC BAA-895 / CDC 4225-83 / SGSC4696)

Sub-pathway: heme O from protoheme
Step 1 of 1: Protoheme IX farnesyltransferase, gene cyoE (CKO_02733), UniProt A8AK26, EC 2.5.1.141
  heme b + (2E,6E)-farnesyl diphosphate + H2O = Fe(II)-heme o + diphosphate [RHEA:28070]
  Location: Cell inner membrane; Multi-pass membrane protein
  Evidence for the pathway: by sequence model

Pathway: heme O biosynthesis (porphyrin-containing compound metabolism) in Citrobacter koseri (strain ATCC BAA-895 / CDC 4225-83 / SGSC4696).
